# hsa-miR-6868-3p

Organism: Homo sapiens
Source: miRTarBase
Content: experimentally tested microRNA to target interactions; genes are those of the organism named

Weak evidence from HITS-CLIP, PMID 19536157 (44):
- SACK1F (scaffolding CK1 anchoring protein F)
- MBOAT2 (membrane bound glycerophospholipid O-acyltransferase 2)
- PPP1R3E (protein phosphatase 1 regulatory subunit 3E)
- SUSD1 (sushi domain containing 1)
- PSG4 (pregnancy specific beta-1-glycoprotein 4)
- UTP4 (UTP4 small subunit processome component)
- NEGR1 (neuronal growth regulator 1)
- MTG1 (mitochondrial ribosome associated GTPase 1)
- AHCYL2 (adenosylhomocysteinase like 2)
- ZFP36L1 (ZFP36 like 1 zinc finger CCCH-type)
- SHB (SH2 domain containing adaptor protein B)
- NCAPG (non-SMC condensin I complex subunit G)
- SZT2 (SZT2 subunit of KICSTOR complex)
- STK25 (serine/threonine kinase 25)
- SURF4 (surfeit 4)
- MAP3K2 (mitogen-activated protein kinase kinase kinase 2)
- FMNL2 (formin like 2)
- IFIT1 (interferon induced protein with tetratricopeptide repeats 1)
- METTL24 (methyltransferase like 24)
- NUDT5 (nudix hydrolase 5)
- BDKRB2 (bradykinin receptor B2)
- SPDL1 (spindle apparatus coiled-coil protein 1)
- BCLAF3 (BCLAF1 and THRAP3 family member 3)
- TAL2 (TAL bHLH transcription factor 2)
- CEP43 (centrosomal protein 43)
- ASIC4 (acid sensing ion channel subunit family member 4)
- TMSB4X (thymosin beta 4 X-linked)
- TTC33 (tetratricopeptide repeat domain 33)
- OAF (out at first homolog)
- RIMS3 (regulating synaptic membrane exocytosis 3)
- LURAP1 (leucine rich adaptor protein 1)
- KRTAP4-9 (keratin associated protein 4-9)
- IL5 (interleukin 5)
- ABL2 (ABL proto-oncogene 2, non-receptor tyrosine kinase)
- NUDT21 (nudix hydrolase 21)
- NOTCH2 (notch receptor 2)
- CD244 (CD244 molecule)
- CDC42BPA (CDC42 binding protein kinase alpha)
- HIVEP3 (HIVEP zinc finger 3)
- PPP1CB (protein phosphatase 1 catalytic subunit beta)
- TNS1 (tensin 1)
- SLC39A11 (solute carrier family 39 member 11)
- KCTD20 (potassium channel tetramerization domain containing 20)
- HMGCR (3-hydroxy-3-methylglutaryl-CoA reductase)

Weak evidence from HITS-CLIP, PMID 23313552 (2):
NR3C1, DHFR2

Weak evidence from HITS-CLIP, PMID 23824327 (102):
ADD1 AGO3 ANAPC1 ANKRD50 AR ATP6AP1L B4GALT6 BACE2 BCL2L2-PABPN1 BCL9L BRS3 CACNG8 CCDC149 CCR5 CREB1 CSNK2A1 CTBP2 CXCL5 CYSLTR2 DCAF7 DEFB105A DEFB105B DENND5B EMCN EMX2
EPHB1 EXOC7 FJX1 GALNT13 GLO1 GLP1R GPC5 HBEGF HMGB1 HSPA6 IL2RA JAGN1 KCNJ6 KLHL4 KPNA6 LMX1A LNPEP LRRFIP1 LSAMP LYVE1 MAK16 MRPL44 MRPS15 MSANTD2 MYO1F
MYO5A NDUFAF6 OPTN PABPN1 PACS2 PAPPA-AS1 PLCXD3 PLEKHA2 POLD3 PRKCB PRRG4 PSMB5 QTRT1 RAB17 RALGAPA1 RASGEF1B RBBP4 RGS17 RGS5 RNF122 RNF157 RPS6KA3 RRM2 SAMHD1 SH2B3
SLC1A1 SPIB SPOP ST3GAL6 STRN TCERG1 TM9SF4 TNRC6B TRIM63 TRIM71 TSKU TTC39B TTF2 UBA6 USF3 VASH2 VN1R1 VPS13D XKR4 ZBTB7A ZFP30 ZMAT1 ZNF281 ZNF385D ZNF48
ZNF785 ZSWIM1

Weak evidence from HITS-CLIP, PMID 24906430 (1):
ERBB2

Weak evidence from HITS-CLIP, PMID 27418678 (1):
- POTED (POTE ankyrin domain family member D)

Weak evidence from PAR-CLIP, PMID 20371350 (2):
- BPNT2 (3'(2'), 5'-bisphosphate nucleotidase 2)
- EFHC1 (EF-hand domain containing 1)

Weak evidence from PAR-CLIP, PMID 21572407 (5):
- CCND2 (cyclin D2)
- HOXA11 (homeobox A11)
- MOSMO (modulator of smoothened)
- RSL1D1 (ribosomal L1 domain containing 1)
- TMEM138 (transmembrane protein 138)

Weak evidence from PAR-CLIP, PMID 22012620 (13):
NUP35 FOXB1 CPEB2 MAP3K9 MTAP DIPK1C SH3TC2 MAML2 LRRTM4 STAMBPL1 ACP1 SFMBT2 NONO

Weak evidence from PAR-CLIP, PMID 22100165 (1):
- POFUT1 (protein O-fucosyltransferase 1)

Weak evidence from PAR-CLIP, PMID 23446348 (5):
CAPRIN1 CREBRF WASL PEX13 SLC38A1

Weak evidence from PAR-CLIP, PMID 23592263 (3):
DDX6, RSRC2, HSPA8

Weak evidence from PAR-CLIP, PMID 26701625 (2):
GATAD2A TPD52L2

Weak evidence from PAR-CLIP, PMID 27292025 (5):
- KIF5A (kinesin family member 5A)
- DDR1 (discoidin domain receptor tyrosine kinase 1)
- POTEG (POTE ankyrin domain family member G)
- POTEM (POTE ankyrin domain family member M)
- KCNIP3 (potassium voltage-gated channel interacting protein 3)
